Reaction: NAD+ + H2O + 3-Methylsalicylaldehyde <-> NADH + H+ + 3-Methylsalicylate (SABIO-RK)